EC 2.7.1.40: pyruvate kinase (BRENDA) (part 2 of 17)
Reaction: ATP + pyruvate = ADP + phosphoenolpyruvate
Activators (+) in Homo sapiens: 2,6-difluorophenyl 5-(2,3-dihydro-1,4-benzodioxin-6-ylsulfonyl)-2-methyl-2,3-dihydro-1H-indole-1-sulfonate [Yacovan 2012]; 2-((2,3-dihydrobenzo[b][1,4]dioxin-6-yl)thio)-1-(2-methyl-1-(methylsulfonyl)indolin-5-yl) ethanone [Yacovan 2012]; 2-(2,3-dihydro-1,4-benzodioxin-6-ylsulfanyl)-1-[2-methyl-1-(methylsulfonyl)-2,3-dihydro-1H-indol-5-yl]ethanone [Yacovan 2012]; 2-(3,4-dihydro-2H-1,5-benzodioxepin-7-ylsulfanyl)-1-[1-(ethylsulfonyl)-2,3-dihydro-1H-indol-5-yl]ethanone [Yacovan 2012]; 2-[(3,5-difluorophenyl)sulfanyl]-1-[1-(ethylsulfonyl)-2,3-dihydro-1H-indol-5-yl]ethanone [Yacovan 2012]; 3-fluorophenyl 5-(2,3-dihydro-1,4-benzodioxin-6-ylsulfonyl)-2,3-dihydro-1H-indene-1-sulfonate [Yacovan 2012]; 3-methoxyphenyl 5-(2,3-dihydro-1,4-benzodioxin-6-ylsulfonyl)-2-methyl-2,3-dihydro-1H-indole-1-sulfonate [Yacovan 2012]; 4-fluorophenyl 5-(2,3-dihydro-1,4-benzodioxin-6-ylsulfonyl)-2-methyl-2,3-dihydro-1H-indole-1-sulfonate [Yacovan 2012]; 5-(2,3-dihydro-1,4-benzodioxin-6-ylsulfonyl)-1-(methylsulfonyl)-1H-indole [Yacovan 2012]; 5-(2,3-dihydro-1,4-benzodioxin-6-ylsulfonyl)-2-methyl-1-(methylsulfonyl)-2,3-dihydro-1H-indole [Yacovan 2012]; 5-(2,3-dihydro-1,4-benzodioxin-6-ylsulfonyl)-2-methyl-1-(phenylsulfonyl)-2,3-dihydro-1H-indole [Yacovan 2012]; 5-(2,3-dihydro-1,4-benzodioxin-6-ylsulfonyl)-3-methyl-1-(methylsulfonyl)-1H-indole [Yacovan 2012]; 6-(2,3-dihydro-1,4-benzodioxin-6-ylsulfonyl)-1-(methylsulfonyl)-1,2,3,4-tetrahydroquinoline [Yacovan 2012]; 6-{hydroxy[1-(methylsulfonyl)-1,2,3,7a-tetrahydro-5H-inden-5-ylidene]oxido-l6-sulfanyl}-2,3-dihydro-1,4-benzodioxine [Yacovan 2012]; 6-{[1-(cyclopropylsulfonyl)-2,3-dihydro-1H-inden-5-yl]sulfonyl}-2,3-dihydro-1,4-benzodioxine [Yacovan 2012]; 6-{[1-(ethylsulfonyl)-2,3-dihydro-1H-inden-5-yl]sulfonyl}-2,3-dihydro-1,4-benzodioxine [Yacovan 2012]; 6-{[1-(methylsulfonyl)-2,3-dihydro-1H-inden-5-yl]sulfonyl}-2,3-dihydro-1,4-benzodioxine [Yacovan 2012]; 6-{[1-(phenylsulfonyl)-2,3-dihydro-1H-inden-5-yl]sulfonyl}-2,3-dihydro-1,4-benzodioxine [Yacovan 2012]; 6-{[2-(ethylsulfonyl)-2,3-dihydro-1H-inden-5-yl]sulfonyl}-2,3-dihydro-1,4-benzodioxine [Yacovan 2012]; 6-{[2-(methylsulfonyl)-2,3-dihydro-1H-inden-5-yl]sulfonyl}-2,3-dihydro-1,4-benzodioxine [Yacovan 2012]; 6-{[2-(phenylsulfonyl)-2,3-dihydro-1H-inden-5-yl]sulfonyl}-2,3-dihydro-1,4-benzodioxine [Yacovan 2012]; 6-{[2-(tert-butylsulfonyl)-2,3-dihydro-1H-inden-5-yl]sulfonyl}-2,3-dihydro-1,4-benzodioxine [Yacovan 2012]; 1-(sulfonyl)-5-(arylsulfonyl)indoline as activators of the tumor cell specific M2 isoform of pyruvate kinase, synthesis, structure-activity relationship analysis, enzyme active site docking, enzymatic reaction kinetics, selectivity, and pharmaceutical properties, overview. Activating potencies of the compounds compared for isozymes PKM2 and PKM1 [Yacovan 2012]
Activators (+) in Homo sapiens: N-(2,3-dihydro-1,4-benzodioxin-6-yl)-2-methyl-1-(methylsulfonyl)-2,3-dihydro-1H-indole-5-sulfonamide [Yacovan 2012]; N-[2-methyl-1-(methylsulfonyl)-2,3-dihydro-1H-indol-5-yl]-2,3-dihydro-1,4-benzodioxine-6-sulfonamide [Yacovan 2012]; N-[4-(2,3-dihydro-1,4-benzodioxin-6-ylsulfonyl)-3-methylphenyl]-N-ethylmethanesulfonamide [Yacovan 2012]; N-[4-(2,3-dihydro-1,4-benzodioxin-6-ylsulfonyl)phenyl]-N-(propan-2-yl)methanesulfonamide [Yacovan 2012]; N-[4-(2,3-dihydro-1,4-benzodioxin-6-ylsulfonyl)phenyl]-N-ethylmethanesulfonamide [Yacovan 2012]; N-{4-[(2,3-dihydro-1,4-benzodioxin-6-ylsulfanyl)acetyl]phenyl}methanesulfonamide [Yacovan 2012]; phenyl 5-(2,3-dihydro-1,4-benzodioxin-6-ylsulfonyl)-2-methyl-2,3-dihydro-1H-indole-1-sulfonate [Yacovan 2012]; fructose 1,6-bisphosphate (activates isozyme PKM2 by direct binding) [Chaneton 2012]; L-serine (allosteric activator of PKM2, activates isozyme PKM2 by direct binding) [Chaneton 2012]; D-fructose-1,6-bisphosphate (isozyme PKM2 requires D-fructose-1,6-bisphosphate to form the active tetramer, but isozyme PKM1 does not) [Ye 2012]; L-serine (an allosteric activator of PKM2, serine-dependent regulation of pyruvate kinase M2 and general control nonderepressible 2 kinase to modulate the flux of glycolytic intermediates in support of cell proliferation) [Ye 2012]; D-fructose 1,6-bisphosphate (triggers allosteric signal transduction, increases activity, binding tetramerizes the enzyme, whereas its release causes dissociation to inactive dimer) [Gupta 2010]; (1S,2S)-3-(2-hydroxy-4-methoxyphenyl)-1-(4-methoxyphenyl)propane-1,2-diol (AC50 value of 0.15 mM) [Adem 2016]; (2R,3S)-2-phenyl-3,4-dihydro-2H-chromen-3-ol (AC50 value of 0.221 mM) [Adem 2016]; (2R,3S)-5,7-diphenoxy-2-(3,4,5-triphenoxyphenyl)-3,4-dihydro-2H-1-benzopyran-3-ol (AC50 value of 0.028 mM) [Adem 2016]; (3S)-7-phenoxy-2-(4-phenoxyphenyl)-3,4-dihydro-2H-1-benzopyran-3-ol (AC50 value of 0.115 mM) [Adem 2016]; (3S,4S)-2-(3,4-diphenoxyphenyl)-5,7-diphenoxy-3,4-dihydro-2H-1-benzopyran-3,4-diol (AC50 value of 0.048 mM) [Adem 2016]; 3-(2-hydroxy-4-phenoxyphenyl)-1-(4-phenoxyphenyl)propane-1,2-diol (AC50 value of 0.2 mM) [Adem 2016]; 5-methoxy-2-[(2E)-3-(4-methoxyphenyl)prop-2-en-1-yl]phenol (AC50 value of 0.027 mM) [Adem 2016]; fructose-1,6-bisphosphate (hLPYK is allosterically activated by fructose-1,6-bisphosphate (Fru-1,6-BP). The allosteric site, as defined by previous structural studies, is located in domain C between the phosphate-binding loop (residues 444-449) and the allosteric loop (residues 527-533). The 6'-phosphate of Fru-1,6-BP contributes to binding by interacting with the phosphate-binding loop (residues 444-449 between beta1 of sheet D and alpha22)) [McFarlane 2019]
Activators (+) in Homo sapiens: fructose 1,6-bisphosphate (FBP, FBP-mediated PKM2 activation requires the tetramerization of PKM2. The dimeric enzyme, e.g. mutant PKM2G415R, is in its tense form and cannot be activated by FBP) [Yan 2016]; different modes of PKM2 activation by FBP and SAICAR, schematic overview [Yan 2016]; succinyl-5-aminoimidazole-4-carboxamide-1-ribose 5'-phosphate (SAICAR, an endogenous metabolite that correlates with an increased level of cell proliferation, it activates pyruvate kinase isoform M2 (PKM2) in its dimeric form, connection between SAICAR binding and the oligomeric state of PKM2, SAICAR stimulates the PKM2 dimer without inducing formation of a PKM2 tetramer. SAICAR binds to PKM2 mutant G415R better than it binds to wild-type PKM2) [Yan 2016]; fructose 1,6-bisphosphate (FBP, molecular dynamics (MD) simulations of the human PKM2 (hPKM2) monomer in the absence (apo-hPKM2) or presence of FBP (hPKM2-FBP), the molecular dynamics simulations identify conformational changes in PKM2 associated with FBP binding, overview) [Gehrig 2017]; L-asparagine [Nandi 2020]; L-aspartate [Nandi 2020]; L-serine [Nandi 2020]; fructose 1,6-bisphosphate (FBP, enzyme PKM2 is allosterically activated by the glycolytic metabolite) [Matsuda 2016]
Inhibitors (-) in Homo sapiens: ATP [Staal 1975, Kahn 1982, Yilmaz 2003]; L-alanine [Kahn 1982, Holyoak 2013]; ADP-Cr2+ [Oria-Hernandez 2005]; oxalate [Oria-Hernandez 2005]; hydroxyl radical (inactivation) [Ogasawara 2008]; hydrogen peroxide does not inactivate [Ogasawara 2008]; t-butyl hydroperoxide (in hemolysate exposed to t-butyl hydroperoxide, pyruvate kinase activity decreases along with depletion of glutathione. The addition of glutathione, but not glucose, before exposure completely prevents the inactivation of pyruvate kinase, partial reactivation of inactivated pyruvate kinase is observed by post-addition of both glutathione and glutaredoxin) [Ogasawara 2008]; EGMVLPTVWQPANWMCRLSN (peptide aptamer placed within thioredoxin A. Aptamer specifically binds to M2 pyruvate kinase and shifts the isoenzyme into its low affinity dimeric conformation) [Spoden 2008]; EGQLRHWGWAWSLASQNFSI (peptide aptamer placed within thioredoxin A. Aptamer specifically binds to M2 pyruvate kinase and shifts the isoenzyme into its low affinity dimeric conformation) [Spoden 2008]; screen of a galactose-inducible combinatorial peptide aptamer library consisting of specific 20-mer peptides placed within 12-kDa protein thioredoxin A identifies 14 aptamers which specifically bind to M2 pyruvate kinase and shift the isoenzyme into its low affinity dimeric conformation. The aptamer-induced dimerization and inactivation of M2 pyruvate kinase leads to a significant decrease in the pyruvate kinase mass-action ratio as well as ATP:ADP ratio in the target cells. The expression of M2-pyruvate kinase-binding peptide aptamers moderately reduces the growth of immortalized NIH3T3 cell populations by decelerating cell proliferation, but without affecting apoptotic cell death. The M2-PK-binding peptide aptamers also reduce the proliferation rate of human U-2 OS osteosarcoma cells [Spoden 2008]; ATP (as pH increases (pH range 6.5-8.0), ATP elicits more inhibition) [Fenton 2009a]; L-Ala [Fenton 2009a, Fenton 2009b]; phosphoenolpyruvate (at 5°C, concentrations greater than 10 mM are inhibiting) [Fenton 2009a]; (2'E)-2,2'-(1E,3E)-prop-1-en-1-yl-3-ylidenebis(1-butyl-5,6-dichloro-3-pentyl-2,3-dihydro-1H-benzimidazole) (86% inhibition at 0.03 mM) [Vander Heiden 2010]; 5-(2,5-dimethyl-1H-pyrrol-1-yl)-2-hydroxybenzoic acid (81% inhibition at 0.03 mM) [Vander Heiden 2010]; [(5Z)-5-(4-[[(2-iodophenyl)carbonyl]oxy]benzylidene)-4-oxo-2-thioxo-1,3-thiazolidin-3-yl]acetic acid (84% inhibition at 0.03 mM) [Vander Heiden 2010]
Inhibitors (-) in Homo sapiens: phosphorylation at Ser12 interrupts an activating interaction of N-terminal residues (including those at positions 7-10) with the main body of the protein, as a means of inhibiting substrate affinity [Fenton 2009b]; L-Phe (23.5% activity left at 1 mM L-Phe in the absence of D-fructose 1,6-bisphosphate) [Akhtar 2009]; phosphotyrosine peptide (binding of phosphotyrosine peptides to PKM2 results in release of the allosteric activator fructose-1,6-bisphosphate, leading to inhibition of PKM2 enzymatic activity (2030% inhibition of PKM2 activity in a dose-dependent manner)) [Christofk 2008a]; 2-aminoisobutyric acid (allosteric inhibition) [Alontaga 2011]; D-alanine (allosteric inhibition) [Alontaga 2011]; L-alanine (allosteric inhibition. The pyruvate kinase isozyme from human liver has decreased affinity for phosphoenolpyruvate when allosterically inhibited by alanine. Minimal effect on coupling caused by the methyl group substitution to Ala (2-aminoisobutyric acid vs. Ala)) [Alontaga 2011]; L-cysteine (allosteric inhibition) [Alontaga 2011]; L-phenylalanine (allosteric inhibition. Replacement of the alpha-hydrogen of L-Phe with a methyl group (S)-2-amino-2-methyl-3-phenyl-propionic acid eliminates an allosteric response) [Alontaga 2011]; L-proline (allosteric inhibition) [Alontaga 2011]; L-valine (allosteric inhibition) [Alontaga 2011]; no inhibition by D-phenylalanine and (S)-2-amino-2-methyl-3-phenyl-propionic acid. Analysis of the binding site for allosteric inhibitor amino acids and the allosteric kinetic mechanism, overview. L-Phe elicits the smallest antagonism of phosphoenolpyruvate affinity of all amino acids tested [Alontaga 2011]; D-fructose 1,6-bisphosphate (phosphorylation of serine and threonine residues is, besides being essential for isozyme M2 catalytic activity, induces a trimeric association of the ProTalpha kinase. This association can be shifted to a tetrameric form by fructose 1,6-bisphosphate, which results in a decrease in ProTalphaK activity) [Diaz-Jullien 2011]; IgE receptor FcepsilonRI rapid phosphorylation of tyrosine residues in M2-PK leads to its inhibition and initiation of mast cell degranulation [Mazurek 2012]; suppressor of cytokine signaling 3 (in dendritic cells the interaction of M2-PK with suppressor of cytokine signaling 3, SOCS3, induces a decrease of M2-PK activity and ATP production as well as an impairment of dendritic cell-based immunotherapy against tumors) [Mazurek 2012]; 4-amino-2-methylnaphthalen-1-ol (i.e. vitamin K5, shows a significantly stronger potency to inhibit isozyme PKM2 than to inhibit isozymes PKM1 and PKL) [Chen 2012]
Inhibitors (-) in Homo sapiens: menadione (i.e. vitamin K3, shows a significantly stronger potency to inhibit isozyme PKM2 than to inhibit isozymes PKM1 and PKL) [Chen 2012]; D-fructose 1,6-bisphosphate diminishes the inhibitory effects of vitamin K derivatives. No inhibition of isozyme PKM2 by vitamin K1 and vitamin K2 [Chen 2012]; N-(3-carboxy-4-hydroxy)phenyl-2,5-dimethylpyrrole (a PKM2 inhibitor) [Chen 2012]; shikonin (a PKM2 inhibitor) [Chen 2012]; the absence of extracellular serine and glycine has a pronounced inhibitory effect on pyruvate kinase activity, and serine and glycine deprivation decreases PKM2 activity in cells [Chaneton 2012]; A-Raf protein (proteins known for cellular growth and proliferation such as A-Raf and PML protein are known to downregulate PKM2 activity by interacting with it) [Gupta 2010]; human papillomavirus-16 E7 (causes dissociation of PKM2 tetramer into inactive dimer) [Gupta 2010]; lysophosphatidic acid [Gupta 2010]; poor inhibition by thyroid hormone T3. Tyr phosphorylated peptides interact with isozyme PKM2 at a site near to D-fructose 1,6-bisphosphate-binding pocket and can affect fructose 1,6-bisphosphate binding. Fibroblast growth factor receptor-dependent phosphorylation of iozyme PKM2 at Y105 causes its dimerization by the release of fructose 1,6-bisphosphate leading to Warburg effect [Gupta 2010]; PML protein (proteins known for cellular growth and proliferation such as A-Raf and PML protein are known to downregulate PKM2 activity by interacting with it) [Gupta 2010]; Pp60v-src (causes dissociation of PKM2 tetramer into inactive dimer) [Gupta 2010]; (2E)-1-(4-methoxyphenyl)-3-(2,4,6-trimethoxyphenyl)prop-2-en-1-one [Adem 2016]; (2R,3S)-2-(3,4-diphenoxyphenyl)-3,5,7-triphenoxy-3,4-dihydro-2H-1-benzopyran [Adem 2016]; 3,5-diphenoxy-2-[(2E)-3-(3,4,5-triphenoxyphenyl)prop-2-en-1-yl]phenol [Adem 2016]; 3-(2-hydroxy-4-methoxyphenyl)-1-(4-methoxyphenyl)propane-1,2-diol [Adem 2016]; 5,7-diphenoxy-2-(3,4,5-triphenoxyphenyl)-2H-1-benzopyran [Adem 2016]; Zn2+ (inhibits the M-(muscle)-type isozyme of pyruvate kinase. Zn2+ inhibits pyruvate kinase uncompetitively with respect to the substrate phosphoenolpyruvate (PEP), and competitively with respect to ADP. Zn2+ as a ZnADP complex acts as competitive and uncompetitive inhibitors of the enzyme with respect to the substrate ADP and PEP, respectively. Zn2+ forms a ZnADP complex, which may bind to the ADP-binding site of the free enzyme with the Ki value of 1.4 microM causing competitive inhibition, or to the ADP-site of the enzyme-PEP complex with 2.6 microM resulting in uncompetitive inhibition) [Murakami 2017]
Inhibitors (-) in Homo sapiens: (1,4-dimethoxynaphthalen-2-yl)methyl dipropylcarbamodithioate [Ning 2017]; (1,4-dioxo-1,4-dihydronaphthalen-2-yl)methyl diethylcarbamodithioate [Ning 2017]; (1,4-dioxo-1,4-dihydronaphthalen-2-yl)methyl morpholine-4-carbodithioate [Ning 2017]; (1,4-dioxo-1,4-dihydronaphthalen-2-yl)methyl piperidine-1-carbodithioate [Ning 2017]; (1,4-dioxo-1,4-dihydronaphthalen-2-yl)methyl [4-(piperazin-1-yl)phenyl]carbamodithioate [Ning 2017]; (3-methyl-1,4-dioxo-1,4-dihydronaphthalen-2-yl)methyl (4-methylpiperidin-1-yl)carbamodithioate [Ning 2017]; (3-methyl-1,4-dioxo-1,4-dihydronaphthalen-2-yl)methyl 1,3-thiazolidine-3-carbodithioate [Ning 2017]; (3-methyl-1,4-dioxo-1,4-dihydronaphthalen-2-yl)methyl 3,5-dimethylmorpholine-4-carbodithioate [Ning 2017]; (3-methyl-1,4-dioxo-1,4-dihydronaphthalen-2-yl)methyl 4-(propan-2-yl)piperazine-1-carbodithioate [Ning 2017]; (3-methyl-1,4-dioxo-1,4-dihydronaphthalen-2-yl)methyl 4-acetylpiperazine-1-carbodithioate [Ning 2017]; (3-methyl-1,4-dioxo-1,4-dihydronaphthalen-2-yl)methyl 4-methylpiperazine-1-carbodithioate [Ning 2017]; (3-methyl-1,4-dioxo-1,4-dihydronaphthalen-2-yl)methyl benzylcarbamodithioate [Ning 2017]; (3-methyl-1,4-dioxo-1,4-dihydronaphthalen-2-yl)methyl bis(2-hydroxyethyl)carbamodithioate [Ning 2017]; (3-methyl-1,4-dioxo-1,4-dihydronaphthalen-2-yl)methyl cyclohexyl(methyl)carbamodithioate [Ning 2017]; (3-methyl-1,4-dioxo-1,4-dihydronaphthalen-2-yl)methyl dibutylcarbamodithioate [Ning 2017]; (3-methyl-1,4-dioxo-1,4-dihydronaphthalen-2-yl)methyl diethylcarbamodithioate [Ning 2017]; (3-methyl-1,4-dioxo-1,4-dihydronaphthalen-2-yl)methyl diprop-2-en-1-ylcarbamodithioate [Ning 2017]; (3-methyl-1,4-dioxo-1,4-dihydronaphthalen-2-yl)methyl dipropylcarbamodithioate [Ning 2017]; (3-methyl-1,4-dioxo-1,4-dihydronaphthalen-2-yl)methyl methylcarbamodithioate [Ning 2017]; (3-methyl-1,4-dioxo-1,4-dihydronaphthalen-2-yl)methyl morpholine-4-carbodithioate [Ning 2017]; (3-methyl-1,4-dioxo-1,4-dihydronaphthalen-2-yl)methyl piperidin-1-ylcarbamodithioate [Ning 2017]; (3-methyl-1,4-dioxo-1,4-dihydronaphthalen-2-yl)methyl piperidine-1-carbodithioate [Ning 2017, Ning 2018]; (3-methyl-1,4-dioxo-1,4-dihydronaphthalen-2-yl)methyl pyrrolidine-1-carbodithioate [Ning 2017]; (3-methyl-1,4-dioxo-1,4-dihydronaphthalen-2-yl)methyl thiomorpholine-4-carbodithioate [Ning 2017]; (3-methyl-1,4-dioxo-1,4-dihydronaphthalen-2-yl)methyl [(pyridin-2-yl)methyl]carbamodithioate [Ning 2017]; (3-methyl-1,4-dioxo-1,4-dihydronaphthalen-2-yl)methyl [(pyridin-3-yl)methyl]carbamodithioate [Ning 2017]
Inhibitors (-) in Homo sapiens: (3-methyl-1,4-dioxo-1,4-dihydronaphthalen-2-yl)methyl [(pyridin-4-yl)methyl]carbamodithioate [Ning 2017]; (3-methyl-1,4-dioxo-1,4-dihydronaphthalen-2-yl)methyl [2-(diethylamino)ethyl]carbamodithioate [Ning 2017]; 3-methyl-1,4-dioxo-1,4-dihydronaphthalen-2-yl 4-acetylpiperazine-1-carbodithioate [Ning 2017]; 3-methyl-1,4-dioxo-1,4-dihydronaphthalen-2-yl dipropylcarbamodithioate [Ning 2017]; 3-methyl-1,4-dioxo-1,4-dihydronaphthalen-2-yl morpholine-4-carbodithioate [Ning 2017]; 3-methyl-1,4-dioxo-1,4-dihydronaphthalen-2-yl piperidine-1-carbodithioate [Ning 2017]; alkannin [Ning 2017]; synthesis and biologic evaluation of naphthoquinone derivatives as selective small molecule inhibitors of PKM2, cytotoxicity of the compounds versus HeLa, H-1299, and HCT-116 cancer cells, overview. Presence of fructose 1,6-bisphosphate increases the IC50 values of some inhibitors [Ning 2017]; shikonin [Ning 2017, Ning 2018]; 3-oxo-3-(1H-pyrrolo[2,3-b]pyridin-3-yl)propyl [(pyridin-3-yl)methyl]carbamodithioate [Li 2018]; 3-oxo-3-phenylpropyl [(pyridin-3-yl)methyl]carbamodithioate [Li 2018]; 3-[4-(2,3-dihydro-1,4-benzodioxine-6-sulfonyl)-1,4-diazepane-1-sulfonyl]aniline [Li 2018]; 5-(2,3-dihydro-1,4-benzodioxine-6-sulfonyl)-2-(methanesulfonyl)-2,3-dihydro-1H-isoindole [Li 2018]; 6-[(3-aminophenyl)methyl]-4-methyl-2-[methyl(methylidene)-lambda4-sulfanyl]-4,6-dihydro-5H-thieno[2',3':4,5]pyrrolo[2,3-d]pyridazin-5-one [Li 2018]; 7-[(1H-benzimidazol-1-yl)methyl]-2,3-dimethyl-5H-[1,3]thiazolo[3,2-a]pyrimidin-5-one [Li 2018]; discovery and structure-activity relationship of 4-hydroxy-thiazolidine-2-thione derivatives as tumor cell specific pyruvate kinase M2 activators, AC50 values and cell growth inhibition of cancer cells, molecular modeling and docking study, overview [Li 2018]; N,N'-(ethane-1,2-diyl)bis[4-(2,3-dichlorobenzoyl)-1-methyl-1H-pyrrole-2-carboxamide] [Li 2018]; N-(3-chloro-4-methylphenyl)-7-fluoro-2-oxo-1,2,3,4-tetrahydroquinoline-6-sulfonamide [Li 2018]; N-(4-(3-(pyridin-3-ylmethyl)-2-thioxo-2,3-dihydrothiazol-4-yl)phenyl)quinoline-8-sulfonamide [Li 2018]; N-(4-(4-hydroxy-3-((2-methoxypyridin-3-yl)methyl)-2-thioxothiazolidin-4-yl)phenyl)-2,3-dihydrobenzo[b][1,4]dioxine-6-sulfonamide [Li 2018]; N-(4-(4-hydroxy-3-((4-methylpyridin-3-yl)methyl)-2-thioxothiazolidin-4-yl)phenyl)-2,3-dihydrobenzo[b][1,4]dioxine-6-sulfonamide [Li 2018]; N-(4-(4-hydroxy-3-((6-(3-(methylsulfonyl)phenyl)pyridin-3-yl)methyl)-2-thioxo-thiazolidin-4-yl)phenyl)-2,3-dihydrobenzo[b][1,4]dioxine-6-sulfonamide [Li 2018]
Inhibitors (-) in Homo sapiens: N-(4-(4-hydroxy-3-(2-(pyridin-3-yl)ethyl)-2-thioxothiazolidin-4-yl)phenyl)-2,3-dihydrobenzo[b][1,4]dioxine-6-sulfonamide [Li 2018]; N-(4-(4-hydroxy-3-(imidazo[1,2-a]pyridin-6-ylmethyl)-2-thioxothiazolidin-4-yl)phenyl)-2,3-dihydrobenzo[b][1,4]dioxine-6-sulfonamide [Li 2018]; N-(4-(4-hydroxy-3-(pyrazin-2-ylmethyl)-2-thioxothiazolidin-4-yl)phenyl)-2,3-dihydrobenzo[b][1,4]dioxine-6-sulfonamide [Li 2018]; N-(4-(4-hydroxy-3-(pyridin-3-ylmethyl)-2-thioxothiazolidin-4-yl)phenyl)-1-phenylmethanesulfonamide [Li 2018]; N-(4-(4-hydroxy-3-(pyridin-3-ylmethyl)-2-thioxothiazolidin-4-yl)phenyl)-1H-pyrrolo[2,3-b]pyridine-3-sulfonamide [Li 2018]; N-(4-(4-hydroxy-3-(pyridin-3-ylmethyl)-2-thioxothiazolidin-4-yl)phenyl)-2,3-dihydrobenzo[b][1,4]dioxine-6-sulfonamide [Li 2018]; N-(4-(4-hydroxy-3-(pyridin-3-ylmethyl)-2-thioxothiazolidin-4-yl)phenyl)-2,4,6-trimethylbenzenesulfonamide [Li 2018]; N-(4-(4-hydroxy-3-(pyridin-3-ylmethyl)-2-thioxothiazolidin-4-yl)phenyl)-2-fluorobenzenesulfonamide [Li 2018]; N-(4-(4-hydroxy-3-(pyridin-3-ylmethyl)-2-thioxothiazolidin-4-yl)phenyl)-2-morpholinobenzenesulfonamide [Li 2018]; N-(4-(4-hydroxy-3-(pyridin-3-ylmethyl)-2-thioxothiazolidin-4-yl)phenyl)-2-nitrobenzenesulfonamide [Li 2018]; N-(4-(4-hydroxy-3-(pyridin-3-ylmethyl)-2-thioxothiazolidin-4-yl)phenyl)-2-oxo-1,2,3,4-tetrahydroquinoline-6-sulfonamide [Li 2018]; N-(4-(4-hydroxy-3-(pyridin-3-ylmethyl)-2-thioxothiazolidin-4-yl)phenyl)-2-oxo-2Hchromene-6-sulfonamide [Li 2018]; N-(4-(4-hydroxy-3-(pyridin-3-ylmethyl)-2-thioxothiazolidin-4-yl)phenyl)-3'-nitro-[1,1'-biphenyl]-2-sulfonamide [Li 2018]; N-(4-(4-hydroxy-3-(pyridin-3-ylmethyl)-2-thioxothiazolidin-4-yl)phenyl)-3-fluorobenzenesulfonamide [Li 2018]; N-(4-(4-hydroxy-3-(pyridin-3-ylmethyl)-2-thioxothiazolidin-4-yl)phenyl)-3-methoxybenzenesulfonamide [Li 2018]; N-(4-(4-hydroxy-3-(pyridin-3-ylmethyl)-2-thioxothiazolidin-4-yl)phenyl)-3-methylbenzenesulfonamide [Li 2018]; N-(4-(4-hydroxy-3-(pyridin-3-ylmethyl)-2-thioxothiazolidin-4-yl)phenyl)-3-oxo-3,4-dihydro-2H-benzo[b][1,4]oxazine-6-sulfonamide [Li 2018]; N-(4-(4-hydroxy-3-(pyridin-3-ylmethyl)-2-thioxothiazolidin-4-yl)phenyl)-4-cyanobenzenesulfonamide [Li 2018]; N-(4-(4-hydroxy-3-(pyridin-3-ylmethyl)-2-thioxothiazolidin-4-yl)phenyl)-4-fluorobenzenesulfonamide [Li 2018]; N-(4-(4-hydroxy-3-(pyridin-3-ylmethyl)-2-thioxothiazolidin-4-yl)phenyl)-4-methoxybenzenesulfonamide [Li 2018]; N-(4-(4-hydroxy-3-(pyridin-3-ylmethyl)-2-thioxothiazolidin-4-yl)phenyl)-4-methylbenzenesulfonamide [Li 2018]
Inhibitors (-) in Homo sapiens: N-(4-(4-hydroxy-3-(pyridin-3-ylmethyl)-2-thioxothiazolidin-4-yl)phenyl)-4-nitrobenzenesulfonamide [Li 2018]; N-(4-(4-hydroxy-3-(pyridin-3-ylmethyl)-2-thioxothiazolidin-4-yl)phenyl)-5-chloro-2-methoxybenzenesulfonamide [Li 2018]; N-(4-(4-hydroxy-3-(pyridin-3-ylmethyl)-2-thioxothiazolidin-4-yl)phenyl)-N-methylquinoline-8-sulfonamide [Li 2018]; N-(4-(4-hydroxy-3-(pyridin-3-ylmethyl)-2-thioxothiazolidin-4-yl)phenyl)-[1,1'-biphenyl]-2-sulfonamide [Li 2018]; N-(4-(4-hydroxy-3-(pyridin-3-ylmethyl)-2-thioxothiazolidin-4-yl)phenyl)methanesulfonamide [Li 2018]; N-(4-(4-hydroxy-3-(pyridin-3-ylmethyl)-2-thioxothiazolidin-4-yl)phenyl)naphthalene-1-sulfonamide [Li 2018]; N-(4-(4-hydroxy-3-(pyridin-3-ylmethyl)-2-thioxothiazolidin-4-yl)phenyl)naphthalene-2-sulfonamide [Li 2018]; N-(4-(4-hydroxy-3-(pyridin-3-ylmethyl)-2-thioxothiazolidin-4-yl)phenyl)quinolone-8-sulfonamide [Li 2018]; N-(4-(4-hydroxy-3-(pyridin-3-ylmethyl)-2-thioxothiazolidin-4-yl)phenyl)thiophene-2-sulfonamide [Li 2018]; N-(4-(4-hydroxy-3-(pyridin-4-ylmethyl)-2-thioxothiazolidin-4-yl)phenyl)-2,3-dihydrobenzo[b][1,4]dioxine-6-sulfonamide [Li 2018]; N-(4-(4-hydroxy-3-(quinolin-3-ylmethyl)-2-thioxothiazolidin-4-yl)phenyl)-2,3-dihydrobenzo[b][1,4]dioxine-6-sulfonamide [Li 2018]; N-(4-[4-hydroxy-3-[(pyridin-3-yl)methyl]-2-sulfanylidene-1,3-thiazolidin-4-yl]phenyl)-2-methylbenzene-1-sulfonamide [Li 2018]; N-(4-[4-hydroxy-3-[(pyridin-3-yl)methyl]-2-sulfanylidene-1,3-thiazolidin-4-yl]phenyl)benzenesulfonamide [Li 2018]; N-(cyclobutylmethyl)-N-[(2-fluoro-4-hydroxyphenyl)methyl]-3-(trifluoromethyl)-1H-pyrazole-5-carboxamide [Li 2018]; N-[4-[4-(2-methoxyphenyl)piperazine-1-carbonyl]phenyl]quinoline-8-sulfonamide [Li 2018]; L-cysteine [Nandi 2020]; L-valine [Nandi 2020]; (1,4-dioxo-1,4-dihydronaphthalene-2,3-diyl)bis(methylene) bis(diethylcarbamodithioate) [Ning 2018]; (1,4-dioxo-1,4-dihydronaphthalene-2,3-diyl)bis(methylene) bis(dimethylcarbamodithioate) [Ning 2018]; (1,4-dioxo-1,4-dihydronaphthalene-2,3-diyl)bis(methylene) bis(diprop-2-en-1-ylcarbamodithioate) [Ning 2018]; (1,4-dioxo-1,4-dihydronaphthalene-2,3-diyl)bis(methylene) bis(dipropylcarbamodithioate) [Ning 2018]; (1,4-dioxo-1,4-dihydronaphthalene-2,3-diyl)bis(methylene) di(1,3-thiazolidine-3-carbodithioate) [Ning 2018]; (1,4-dioxo-1,4-dihydronaphthalene-2,3-diyl)bis(methylene) dimorpholine-4-carbodithioate [Ning 2018]; (1,4-dioxo-1,4-dihydronaphthalene-2,3-diyl)bis(methylene) dipyrrolidine-1-carbodithioate [Ning 2018]; (1,4-dioxo-1,4-dihydronaphthalene-2,3-diyl)bis(methylene) dithiomorpholine-4-carbodithioate [Ning 2018]
Inhibitors (-) in Homo sapiens: synthesis and antitumor activity of 2,3-didithiocarbamate substituted naphthoquinones as inhibitors of pyruvate kinase M2 isoform. In vitro cytotoxicity of target compounds in cancer cell lines, IC50 values, overview [Ning 2018]
Ki in Homo sapiens: 0.0005 mM for ADP-Cr2+ (mutant enzyme E117K, in the absence of K+, in 50 mM Mes-Tris, pH 6.0, at 25°C) [Oria-Hernandez 2005]; 0.0013 mM for ADP-Cr2+ (wild type enzyme, in the presence of K+, in 50 mM Mes-Tris, pH 6.0, at 25°C) [Oria-Hernandez 2005]; 0.0028 mM for ADP-Cr2+ (wild type enzyme, in the absence of K+, in 50 mM Mes-Tris, pH 6.0, at 25°C) [Oria-Hernandez 2005]; 0.0048 mM for oxalate (mutant enzyme E117K, in the absence of K+, in 50 mM Mes-Tris, pH 6.0, at 25°C) [Oria-Hernandez 2005]; 0.029 mM for oxalate (wild type enzyme, in the presence of K+, in 50 mM Mes-Tris, pH 6.0, at 25°C) [Oria-Hernandez 2005]; 0.077 mM for oxalate (wild type enzyme, in the absence of K+, in 50 mM Mes-Tris, pH 6.0, at 25°C) [Oria-Hernandez 2005]; 0.067 mM for L-Phe (mutant enzyme K422R, in the absence of D-fructose 1,6-bisphosphate) [Akhtar 2009]; 0.162 mM for L-Phe (mutant enzyme K422R, in the presence of 2.5 mM D-fructose 1,6-bisphosphate) [Akhtar 2009]; 0.176 mM for L-Phe (wild type enzyme, in the absence of D-fructose 1,6-bisphosphate) [Akhtar 2009]; 0.261 mM for L-Phe (wild type enzyme, in the presence of 2.5 mM D-fructose 1,6-bisphosphate) [Akhtar 2009]; 1.431 mM for L-Phe (mutant enzyme H391Y, in the absence of D-fructose 1,6-bisphosphate) [Akhtar 2009]; 1.78 mM for L-Phe (mutant enzyme H391Y, in the presence of 2.5 mM D-fructose 1,6-bisphosphate) [Akhtar 2009]; inhibition kinetics [Murakami 2017]; 0.0014 mM for Zn2+ (Zn2+ bound to the ADP-binding site of the free enzyme, pH 7.4, 37°C) [Murakami 2017]; 0.0026 mM for Zn2+ (Zn2+ bound to the ADP-site of the enzyme-PEP complex, pH 7.4, 37°C) [Murakami 2017]
IC50 in Homo sapiens: 0.01 mM for 5-(2,5-dimethyl-1H-pyrrol-1-yl)-2-hydroxybenzoic acid (in 50 mM Tris, pH 7.5, at 22°C) [Vander Heiden 2010]; 0.02 mM for [(5Z)-5-(4-[[(2-iodophenyl)carbonyl]oxy]benzylidene)-4-oxo-2-thioxo-1,3-thiazolidin-3-yl]acetic acid (in 50 mM Tris, pH 7.5, at 22°C) [Vander Heiden 2010]; 0.028 mM for 4-amino-2-methylnaphthalen-1-ol (pH 7.5, 25°C, recombinant His6-tagged isozyme PKM2, in absence of D-fructose 1,6-bisphosphate) [Chen 2012]; 0.045 mM for 4-amino-2-methylnaphthalen-1-ol (pH 7.5, 25°C, recombinant His6-tagged isozyme PKM2, in presence of D-fructose 1,6-bisphosphate) [Chen 2012]; 0.0593 mM for N-(3-carboxy-4-hydroxy)phenyl-2,5-dimethylpyrrole (pH 7.5, 25°C, recombinant His6-tagged isozyme PKM2, in absence of D-fructose 1,6-bisphosphate) [Chen 2012]; 0.0775 mM for N-(3-carboxy-4-hydroxy)phenyl-2,5-dimethylpyrrole (pH 7.5, 25°C, recombinant His6-tagged isozyme PKM2, in presence of D-fructose 1,6-bisphosphate) [Chen 2012]; 0.12 mM for 4-amino-2-methylnaphthalen-1-ol (pH 7.5, 25°C, recombinant His6-tagged isozyme PKL, in absence of D-fructose 1,6-bisphosphate) [Chen 2012]; 0.15 mM for menadione (pH 7.5, 25°C, recombinant His6-tagged isozyme PKM2, in absence of D-fructose 1,6-bisphosphate) [Chen 2012]; 0.191 mM for 4-amino-2-methylnaphthalen-1-ol (pH 7.5, 25°C, recombinant His6-tagged isozyme PKM1, in absence of D-fructose 1,6-bisphosphate) [Chen 2012]; 0.381 mM for menadione (pH 7.5, 25°C, recombinant His6-tagged isozyme PKM2, in presence of D-fructose 1,6-bisphosphate) [Chen 2012]; 0.837 mM for menadione (pH 7.5, 25°C, recombinant His6-tagged isozyme PKL, in absence of D-fructose 1,6-bisphosphate) [Chen 2012]; 3.407 mM for menadione (pH 7.5, 25°C, recombinant His6-tagged isozyme PKM1, in absence of D-fructose 1,6-bisphosphate) [Chen 2012]; 0.045 mM for 5,7-diphenoxy-2-(3,4,5-triphenoxyphenyl)-2H-1-benzopyran (at pH 8.0 and 22°C) [Adem 2016]; 0.058 mM for (2R,3S)-2-(3,4-diphenoxyphenyl)-3,5,7-triphenoxy-3,4-dihydro-2H-1-benzopyran (at pH 8.0 and 22°C) [Adem 2016]; 0.145 mM for 3,5-diphenoxy-2-[(2E)-3-(3,4,5-triphenoxyphenyl)prop-2-en-1-yl]phenol (at pH 8.0 and 22°C) [Adem 2016]; 0.163 mM for (2E)-1-(4-methoxyphenyl)-3-(2,4,6-trimethoxyphenyl)prop-2-en-1-one (at pH 8.0 and 22°C) [Adem 2016]; 0.295 mM for 3-(2-hydroxy-4-methoxyphenyl)-1-(4-methoxyphenyl)propane-1,2-diol (at pH 8.0 and 22°C) [Adem 2016]; 0.0014 mM for (1,4-dioxo-1,4-dihydronaphthalen-2-yl)methyl [4-(piperazin-1-yl)phenyl]carbamodithioate (recombinant His-tagged enzyme, pH 7.5, 37°C) [Ning 2017]

References:
[Staal 1975] Staal, G.E.J.; Koster, J.F.; Veeger, C. Human erythrocyte pyruvate kinase (1975), Methods Enzymol., 42C, 182-186.
[Kahn 1982] Kahn, A.; Marie, J. Pyruvate kinases from human erythrocytes and liver (1982), Methods Enzymol., 90, 131-140.
[Yilmaz 2003] Yilmaz, S.; Ozan, S.; Ozercan, I.H. Comparison of pyruvate kinase variants from breast tumor and normal breast (2003), Arch. Med. Res., 34, 315-324.
[Oria-Hernandez 2005] Oria-Hernandez, J.; Cabrera, N.; Perez-Montfort, R.; Ramirez-Silva, L. Pyruvate kinase revisited: the activating effect of K+ (2005), J. Biol. Chem., 280, 37924-37929.
[Ogasawara 2008] Ogasawara, Y.; Funakoshi, M.; Ishii, K. Pyruvate kinase is protected by glutathione-dependent redox balance in human red blood cells exposed to reactive oxygen species (2008), Biol. Pharm. Bull., 31, 1875-1881.
[Spoden 2008] Spoden, G.A.; Mazurek, S.; Morandell, D.; Bacher, N.; Ausserlechner, M.J.; Jansen-Duerr, P.; Eigenbrodt, E.; Zwerschke, W. Isotype-specific inhibitors of the glycolytic key regulator pyruvate kinase subtype M2 moderately decelerate tumor cell proliferation (2008), Int. J. Cancer, 123, 312-321.
[Fenton 2009a] Fenton, A.W.; Hutchinson, M. The pH dependence of the allosteric response of human liver pyruvate kinase to fructose-1,6-bisphosphate, ATP, and alanine (2009), Arch. Biochem. Biophys., 484, 16-23.
[Vander Heiden 2010] Vander Heiden, M.G.; Christofk, H.R.; Schuman, E.; Subtelny, A.O.; Sharfi, H.; Harlow, E.E.; Xian, J.; Cantley, L.C. Identification of small molecule inhibitors of pyruvate kinase M2 (2010), Biochem. Pharmacol., 79, 1118-1124.
[Fenton 2009b] Fenton, A.W.; Tang, Q. An activating interaction between the unphosphorylated N-terminus of human liver pyruvate kinase and the main body of the protein is interrupted by phosphorylation (2009), Biochemistry, 48, 3816-3818.
[Akhtar 2009] Akhtar, K.; Gupta, V.; Koul, A.; Alam, N.; Bhat, R.; Bamezai, R.N. Differential behavior of missense mutations in the intersubunit contact domain of the human pyruvate kinase M2 isozyme (2009), J. Biol. Chem., 284, 11971-11981.
[Christofk 2008a] Christofk, H.R.; Vander Heiden, M.G.; Wu, N.; Asara, J.M.; Cantley, L.C. Pyruvate kinase M2 is a phosphotyrosine-binding protein (2008), Nature, 452, 181-186.
[Alontaga 2011] Alontaga, A.Y.; Fenton, A.W. Effector analogues detect varied allosteric roles for conserved protein-effector interactions in pyruvate kinase isozymes (2011), Biochemistry, 50, 1934-1939.
[Holyoak 2013] Holyoak, T.; Zhang, B.; Deng, J.; Tang, Q.; Prasannan, C.B.; Fenton, A.W. Energetic coupling between an oxidizable cysteine and the phosphorylatable N-terminus of human liver pyruvate kinase (2013), Biochemistry, 52, 466-476.
[Diaz-Jullien 2011] Diaz-Jullien, C.; Moreira, D.; Sarandeses, C.S.; Covelo, G.; Barbeito, P.; Freire, M. The M2-type isoenzyme of pyruvate kinase phosphorylates prothymosin alpha in proliferating lymphocytes (2011), Biochim. Biophys. Acta, 1814, 355-365.
[Mazurek 2012] Mazurek, S. Pyruvate kinase M2: A key enzyme of the tumor metabolome and its medical relevance (2012), Biomed. Res., 23, 133-142.
[Yacovan 2012] Yacovan, A.; Ozeri, R.; Kehat, T.; Mirilashvili, S.; Sherman, D.; Aizikovich, A.; Shitrit, A.; Ben-Zeev, E.; Schutz, N.; Bohana-Kashtan, O.; Konson, A.; Behar, V.; Becker, O.M. 1-(sulfonyl)-5-(arylsulfonyl)indoline as activators of the tumor cell specific M2 isoform of pyruvate kinase (2012), Bioorg. Med. Chem. Lett., 22, 6460-6468.
[Chen 2012] Chen, J.; Jiang, Z.; Wang, B.; Wang, Y.; Hu, X. Vitamin K3 and K5 are inhibitors of tumor pyruvate kinase M2 (2012), Cancer Lett., 316, 204-210.
[Chaneton 2012] Chaneton, B.; Hillmann, P.; Zheng, L.; Martin, A.C.; Maddocks, O.D.; Chokkathukalam, A.; Coyle, J.E.; Jankevics, A.; Holding, F.P.; Vousden, K.H.; Frezza, C.; OReilly, M.; Gottlieb, E. Serine is a natural ligand and allosteric activator of pyruvate kinase M2 (2012), Nature, 491, 458-462.
[Ye 2012] Ye, J.; Mancuso, A.; Tong, X.; Ward, P.S.; Fan, J.; Rabinowitz, J.D.; Thompson, C.B. Pyruvate kinase M2 promotes de novo serine synthesis to sustain mTORC1 activity and cell proliferation (2012), Proc. Natl. Acad. Sci. USA, 109, 6904-6909.
[Gupta 2010] Gupta, V.; Bamezai, R.N. Human pyruvate kinase M2: a multifunctional protein (2010), Protein Sci., 19, 2031-2044.
[Adem 2016] Adem, S.; Aslan, A.; Ahmed, I.; Krohn, K.; Guler, C.; Comakl?, V.; Demirdag, R.; Kuzu, M. Inhibitory and Activating Effects of Some Flavonoid Derivatives on Human Pyruvate Kinase Isoenzyme M2 (2016), Arch. Pharm., 349, 132-136.
[McFarlane 2019] McFarlane, J.S.; Ronnebaum, T.A.; Meneely, K.M.; Chilton, A.; Fenton, A.W.; Lamb, A.L. Changes in the allosteric site of human liver pyruvate kinase upon activator binding include the breakage of an intersubunit cation-Pi bond (2019), Acta Crystallogr. Sect. F, 75, 461-469 .
[Yan 2016] Yan, M.; Chakravarthy, S.; Tokuda, J.M.; Pollack, L.; Bowman, G.D.; Lee, Y.S. Succinyl-5-aminoimidazole-4-carboxamide-1-ribose 5-phosphate (SAICAR) activates pyruvate kinase isoform M2 (PKM2) in its dimeric form (2016), Biochemistry, 55, 4731-4736 .
[Murakami 2017] Murakami, K.; Yoshino, M. Zinc inhibition of pyruvate kinase of M-type isozyme (2017), Biometals, 30, 335-340 .
[Ning 2017] Ning, X.; Qi, H.; Li, R.; Li, Y.; Jin, Y.; McNutt, M.A.; Liu, J.; Yin, Y. Discovery of novel naphthoquinone derivatives as inhibitors of the tumor cell specific M2 isoform of pyruvate kinase (2017), Eur. J. Med. Chem., 138, 343-352 .
[Li 2018] Li, R.; Ning, X.; Zhou, S.; Lin, Z.; Wu, X.; Chen, H.; Bai, X.; Wang, X.; Ge, Z.; Li, R.; Yin, Y. Discovery and structure-activity relationship of novel 4-hydroxy-thiazolidine-2-thione derivatives as tumor cell specific pyruvate kinase M2 activators (2018), Eur. J. Med. Chem., 143, 48-65 .
[Gehrig 2017] Gehrig, S.; Macpherson, J.A.; Driscoll, P.C.; Symon, A.; Martin, S.R.; MacRae, J.I.; Kleinjung, J.; Fraternali, F.; Anastasiou, D. An engineered photoswitchable mammalian pyruvate kinase (2017), FEBS J., 284, 2955-2980 .
[Nandi 2020] Nandi, S.; Dey, M. Biochemical and structural insights into how amino acids regulate pyruvate kinase muscle isoform 2 (2020), J. Biol. Chem., 295, 5390-5403 .
[Ning 2018] Ning, X.; Qi, H.; Li, R.; Jin, Y.; McNutt, M.A.; Yin, Y. Synthesis and antitumor activity of novel 2,3-didithiocarbamate substituted naphthoquinones as inhibitors of pyruvate kinase M2 isoform (2018), J. Enzyme Inhib. Med. Chem., 33, 126-129 .
[Matsuda 2016] Matsuda, S.; Adachi, J.; Ihara, M.; Tanuma, N.; Shima, H.; Kakizuka, A.; Ikura, M.; Ikura, T.; Matsuda, T. Nuclear pyruvate kinase M2 complex serves as a transcriptional coactivator of arylhydrocarbon receptor (2016), Nucleic Acids Res., 44, 636-647 .